Data on one enzyme class from the literature (BRENDA)
Reaction: L-tryptophan + phenylpyruvate = (indol-3-yl)pyruvate + L-phenylalanine

Sukanya, N.K.; Vaidyanathan, C.S. Aminotransferases of Agrobacterium tumefaciens. Transamination between tryptophan and phenylpyruvate (1964), Biochem. J., 92, 594-598.
Organisms: Agrobacterium tumefaciens
Natural substrates and products: L-tryptophan + phenylpyruvate -> 3-indole-2-oxopropanoate + L-phenylalanine (conversion of tryptophan into the plant indolylacetic acid)
Substrates and products: L-tryptophan + 2-oxoglutarate <=> 3-indole-2-oxopropanoate + L-glutamate; L-tryptophan + 2-oxoisopentanoate <=> 3-indole-2-oxopropanoate + L-valine (i.e. L-Trp + dimethylpyruvate); L-tryptophan + p-hydroxyphenylpyruvate <=> 3-indole-2-oxopropanoate + tyrosine; L-tryptophan + phenylpyruvate <=> 3-indole-2-oxopropanoate + L-phenylalanine (phenylpyruvate is the most effective amino acceptor, in the reverse reaction phenylalanine is the most effective amino donor; product: i.e. indolepyruvate + L-Phe); glutamic acid, aspartic acid, alanine, threonine, arginine, glutamine and serine are practically inactive; phenylpyruvate + DL-histidine <=> phenylalanine + 3-(1H-imidazol-4-yl)-2-oxopropanoate (low activity); phenylpyruvate + DL-isoleucine <=> phenylalanine + 3-methyl-2-oxopentanoate; phenylpyruvate + DL-leucine <=> phenylalanine + 4-methyl-2-oxopentanoate; phenylpyruvate + DL-methionine <=> phenylalanine + 4-methylsulfanyl-2-oxobutanoate; phenylpyruvate + DL-valine <=> phenylalanine + 3-methyl-2-oxobutanoate; phenylpyruvate + L-tyrosine <=> phenylalanine + 3-(4-hydroxyphenyl)-2-oxopropanoate
pH optimum: 9.6
pH range: 8.6-10.6 (pH 8.6: about 70% of activity maximum, pH 10.6: about 80% of activity maximum)
Temperature optimum: 70 °C (increase in activity from 20°C to 70°C)
Thermal stability: markedly heat-stable in presence of tryptophan, phenylpyruvate or pyridoxal 5'-phosphate; 45 °C (30 min, with pyridoxal 5'-phosphate, no loss of activity); 70 °C (5 min, without substrate or pyridoxal 5'-phosphate, complete loss of activity)
Stability: freezing causes loss of activity
Storage: -30°C, crude enzyme, stable for more than 3 months; 0-4°C, more than 72 h, partially purified enzyme loses activity
Purification: 67.5fold

Koide, Y.; Honma, M.; Shimomura, T. L-tryptophan-alpha-ketoisocaproate aminotransferase from Pseudomonas sp. (1980), Agric. Biol. Chem., 44, 2013-2019.
Organisms: Pseudomonas sp.
Substrates and products: L-2-aminobutanoate + phenylpyruvate -> L-phenylalanine + 2-oxobutanoate; L-histidine + 2-oxoisohexanoate -> ?; L-isoleucine + phenylpyruvate -> L-phenylalanine + 3-methyl-2-oxopentanoate; L-phenylalanine + 2-oxobutanoate <=> phenylpyruvate + 2-aminobutanoate (low activity); L-phenylalanine + 2-oxohexanoate <=> phenylpyruvate + L-norleucine; L-phenylalanine + 2-oxoisohexanoate <=> phenylpyruvate + L-leucine (i.e alpha-ketoisocaproate, highest activity as amino acceptor); L-phenylalanine + 2-oxoisopentanoate <=> phenylpyruvate + L-valine; L-phenylalanine + pyruvate <=> phenylpyruvate + L-alanine (2% of the activity with alpha-ketoisocaproate); L-tryptophan + 2-oxobutanoate <=> 3-indole-2-oxopropanoate + 2-aminobutanoate (weak activity); L-tryptophan + 2-oxoglutarate -> 3-indole-2-oxopropanoate + L-glutamate (no activity); L-tryptophan + 2-oxohexanoate <=> 3-indole-2-oxopropanoate + L-norleucine; L-tryptophan + 2-oxoisohexanoate <=> 3-indole-2-oxopropanoate + L-leucine; L-tryptophan + 2-oxoisopentanoate <=> 3-indole-2-oxopropanoate + L-valine (i.e. L-Trp + dimethylpyruvate); L-tryptophan + 2-oxopentanoate <=> 3-indole-2-oxopropanoate + norvaline; L-tryptophan + phenylpyruvate <=> 3-indole-2-oxopropanoate + L-phenylalanine (product: i.e. indolepyruvate + L-Phe); L-tryptophan + pyruvate <=> 3-indole-2-oxopropanoate + L-alanine (2% of the activity with alpha-ketoisocaproate); no activity with glutamate, 2-oxoglutarate; phenylpyruvate + DL-5-hydroxytryptophan <=> phenylalanine + 3-(5-hydroxyindole)-2-oxopropanoate; phenylpyruvate + DL-isoleucine <=> phenylalanine + 3-methyl-2-oxopentanoate; phenylpyruvate + DL-leucine <=> phenylalanine + 4-methyl-2-oxopentanoate; phenylpyruvate + DL-methionine <=> phenylalanine + 4-methylsulfanyl-2-oxobutanoate (low activity); phenylpyruvate + DL-valine <=> phenylalanine + 3-methyl-2-oxobutanoate; phenylpyruvate + L-2-iminobutanoate <=> phenylalanine + ?; phenylpyruvate + L-citrulline <=> phenylalanine + 2-oxo-5-ureido-pentanoate (low activity); phenylpyruvate + L-norleucine <=> phenylalanine + 2-oxohexanoate; phenylpyruvate + L-tyrosine <=> phenylalanine + 3-(4-hydroxyphenyl)-2-oxopropanoate; phenylpyruvate + norvaline <=> phenylalanine + 2-oxopentanoate; phenylpyruvate + phenylglycine <=> phenylalanine + phenylglyoxylate
KM: 0.03 mM for 2-Oxoisohexanoate (with L-tryptophan, pH 8.0, 30°C); 0.08 mM for 2-Oxohexanoate (with tryptophan, pH 8.0, 30°C); 0.11 mM for 2-oxoisopentanoate (with L-tryptophan, pH 8.0, 30°C); 0.12 mM for 2-oxopentanoate (with L-tryptophan, pH 8.0, 30°C); 0.2 mM for Indolepyruvate (with L-leucine, pH 8.0, 30°C); 0.4 mM for L-leucine (with phenylpyruvate, pH 8.0, 30°C); 0.47 mM for L-isoleucine (with phenylpyruvate, pH 8.0, 30°C); 0.8 mM for L-phenylalanine (with 2-oxoisohexanoate, pH 8.0, 30°C); 1 mM for L-tyrosine (with 2-oxoisohexanoate, pH 8.0, 30°C); 1.4 mM for 2-oxobutanoate (with L-tryptophan, pH 8.0, 30°C); 1.4 mM for L-tryptophan (with 2-oxoisohexanoate, pH 8.0, 30°C); 3.4 mM for L-norleucine (with phenylpyruvate, pH 8.0, 30°C); 4.5 mM for L-valine (with phenylpyruvate, pH 8.0, 30°C); 4.5 mM for L-norvaline (with phenylpyruvate, pH 8.0, 30°C); 12 mM for pyruvate (with L-tryptophan, pH 8.0, 30°C); 23.8 mM for L-histidine (with 2-oxoisohexanoate, pH 8.0, 30°C); 30 mM for L-2-aminobutanoate (with phenylpyruvate, pH 8.0, 30°C); 250 mM for L-alanine (with 2-oxoisohexanoate, pH 8.0, 30°C)
Specific activity: 76 µmol/min/mg (purified enzyme)
Molecular weight: 90000 Da (sedimentation equilibrium analysis); 110000 Da (gel filtration)
pH optimum: 8.5
Purification: to homogeneity

Schneider, P.; Weber, M.; Rosenberger, K.; Hoffmeister, D. A one-pot chemoenzymatic synthesis for the universal precursor of antidiabetes and antiviral bis-indolylquinones (2007), Chem. Biol., 14, 635-644.
Organisms: Aspergillus nidulans
Natural substrates and products: catalyzes the first enzymatic step specific to the metabolic pathway toward terrequinone A
Substrates and products: L-tryptophan + 4-hydroxyphenylpyruvate -> 3-indole-2-oxopropanoate + ? (15% of the activity with phenylpyruvate); L-tryptophan + phenylpyruvate -> 3-indole-2-oxopropanoate + L-phenylalanine; no amino acceptor substrate: pyruvic acid, 2-oxoglutaric acid, 2-oxo-butyric acid, 2-oxo-valeric acid
KM: 1.43 mM for phenylpyruvate (pH 7.0, 48°C); 3.02 mM for L-tryptophan (pH 7.0, 48°C)
kcat: 9.1 s-1 for phenylpyruvate (pH 7.0, 48°C); 19.3 s-1 for L-tryptophan (pH 7.0, 48°C)
pH optimum: 7
Temperature optimum: 48 °C
Cloning: expression in Escherichia coli
Application: synthesis (one-pot synthesis of di-demethylasterriquinone D from L-tryptophan and phenylpyruvic acid by use of enzymes TdiA and TdiD)

Balibar, C.J.; Howard-Jones, A.R.; Walsh, C.T. Terrequinone A biosynthesis through L-tryptophan oxidation, dimerization and bisprenylation (2007), Nat. Chem. Biol., 3, 584-592.
Organisms: Aspergillus nidulans
Substrates and products: L-tryptophan + phenylpyruvate -> 3-indole-2-oxopropanoate + L-phenylalanine (pyruvate, 2-oxoglutarate, and 2-oxo-(4-methylthio)butyrateare no co-substrates; product: for biosynthesis of terrequinone A, 3-indole-2-oxopropanoate is used for an unusual nonoxidative coupling by the tridomain nonribosomal peptide synthetase TdiA)
Cofactors: pyridoxal 5'-phosphate
KM: 0.198 mM for L-tryptophan (pH 7.8)
kcat: 0.0032 s-1 for L-tryptophan (pH 7.8)
Variants: expression of complete gene cluster TdiA-TdiE in Escherichia coli, in order to establish the biosynthetic pathway to terrequinone A
Cloning: expression of complete gene cluster TdiA-TdiE in Escherichia coli, in order to establish the biosynthetic pathway to terrequinone A

Enzyme: EC 2.6.1.28: tryptophan-phenylpyruvate transaminase.
Class: Transferases > Transferring nitrogenous groups > Transaminases
Synonyms: aminotransferase, tryptophan-phenylpyruvate, L-tryptophan-alpha-ketoisocaproate aminotransferase, TdiD
BRENDA pathways: methionine metabolism; tryptophan metabolism
KEGG pathways: Tryptophan metabolism
MetaCyc pathways: L-methionine degradation III; L-phenylalanine biosynthesis III (cytosolic, plants); L-tryptophan degradation IV (via indole-3-lactate); L-tryptophan degradation VIII (to tryptophol); L-tryptophan degradation XIII (reductive Stickland reaction); indole-3-acetate biosynthesis I; indole-3-acetate biosynthesis II; indole-3-acetate biosynthesis VI (bacteria); indolmycin biosynthesis; terrequinone A biosynthesis; tropane alkaloids biosynthesis
Schneider 2007, Protein: tdiD (A7XRY8)
Balibar 2007, Protein: tdiD (A7XRY8)
Balibar 2007, Names used: TdiD